# Thiazosulfone (INN)
KEGG drug D02522
Also called: Thiazolsulfone; Promizole (TN)

Properties
  Formula: C9H9N3O2S2
  Exact mass: 255.0136
  Mol weight: 255.32

Efficacy
  Antibacterial

Cross-references
  CAS: 473-30-3
  PubChem: 17396696
  LigandBox: D02522
  J-GLOBAL: J2.052D
